Btk: innate immunity interactions
Curated in InnateDB. Organism: Mus musculus.

- Dok3 physically associates with Btk (physical association). coimmunoprecipitation, epithelial cell, embryonic kidney cell line, PMID 24929003